MNXR201144: reaction in the MetaNetX namespace

Reaction: reduced [NADPH--hemoprotein reductase] + ganoderate TR + O2 = oxidized [NADPH--hemoprotein reductase] + ganoderate Jc + H2O
Not balanced or not checked.
Compounds:
- reduced [NADPH--hemoprotein reductase] (MNXM1090405; rheaG:11964)
- ganoderate TR (MNXM1129912; chebi:178028), C30H43O4, charge -1, SMILES C/C(=C\CC[C@@H](C)[C@H]1C[C@H](O)[C@@]2(C)C3=CCC4C(C)(C)C(=O)CC[C@]4(C)C3=CC[C@]12C)C(=O)[O-]
- O2 (MNXM735438; chebi:15379), O2, charge 0, SMILES O=O
- oxidized [NADPH--hemoprotein reductase] (MNXM1090406; rheaG:11965)
- ganoderate Jc (MNXM1129913; chebi:178029), C30H43O5, charge -1, SMILES C/C(=C\[C@@H](O)C[C@@H](C)[C@H]1C[C@H](O)[C@@]2(C)C3=CCC4C(C)(C)C(=O)CC[C@]4(C)C3=CC[C@]12C)C(=O)[O-]
- H2O (WATER; mnx:WATER), H2O, charge 0, SMILES [H]O[H]

The same reaction in each source database:
- Rhea 68736: ganoderate TR + reduced [NADPH--hemoprotein reductase] + O2 = ganoderate Jc + oxidized [NADPH--hemoprotein reductase] + H2O + H(+)
